# GYS1
Organism: Homo sapiens

Complexes listed under this subunit:
- HT_SC_Cluster220: GYS1, GYS2 [Compleat]